Gemtuzumab
Homo sapiens, Comparative Toxicogenomics Database, MeSH D000079982

Effects on cell and tissue processes:
- Gemtuzumab results in decreased cell population proliferation, in Bone Marrow, Myeloid Cells, Cell Line, Tumor (PMID 15920495)
